Type: phenotype
Organism: Homo sapiens

Curated causal relations that act on it:
- CTLA4 (Cytotoxic T-lymphocyte protein 4) up-regulates [this phenotype] (indirect).
  Evidence (PMID 26086965; Homo sapiens, T-lymphocyte): Both PD-1 and CTLA-4 inhibited the activity of Akt, a crucial molecular in regulating glucose metabolism of T cells by elevating glucose transporter 1 expression and glycolysis, suggesting that glucose metabolism may contribute to T-cell exhaustion
- LAG3 (Lymphocyte activation gene 3 protein) up-regulates [this phenotype] (indirect).
  Evidence (PMID 27192565; Homo sapiens, T-lymphocyte): Lag-3, Tim-3, and TIGIT are highly expressed on dysfunctional or exhausted T cells in chronic diseases such as chronic viral infection and cancer.
- PDCD1 (Programmed cell death protein 1) up-regulates [this phenotype] (indirect).
  Evidence (PMID 28286692; Homo sapiens, T-lymphocyte): Programmed cell death-1 (PD-1) is a major regulator of T-cell exhaustion, and blocking the PD-1 pathway restores T-cell function and improves pathogen control and tumor eradication. Immunotherapy targeting the PD-1 inhibitory receptor pathway has demonstrated significant antitumor activity.

Regulated entity: T cell exhaustion
Identifier: SIGNOR-PH221